Pathway: UMP biosynthesis via salvage pathway
Organism: Methanococcus maripaludis (strain C7 / ATCC BAA-1331)

Class: Pyrimidine metabolism

Sub-pathway: UMP from uracil
Step 1 of 1: Uracil phosphoribosyltransferase, gene upp (MmarC7_1704), UniProt A6VJY4, EC 2.4.2.9
  UMP + diphosphate = 5-phospho-alpha-D-ribose 1-diphosphate + uracil [RHEA:13017]
  Cofactors: Mg(2+)
  Regulation: Allosterically activated by GTP.
  Evidence for the pathway: by sequence model
